Nt5m (MGI:MGI:1917127)
Organism: Mus musculus
Type: Gene Ontology causal activity model

Annotated activities:
- Nt5m has 5'-nucleotidase activity [PMID 12234672]
- Nt5m acts causally upstream of or within dUMP catabolic process [PMID 12234672]
Other statements:
- Nt5m (located in mitochondrion (part of brain)) [PMID 14651853]
- Nt5m (located in mitochondrion (part of heart)) [PMID 14651853]
- Nt5m (located in mitochondrion (part of liver)) [PMID 14651853]
- Nt5m (located in mitochondrion (part of metanephros)) [PMID 14651853]
- Nt5m (located in mitochondrion) [PMID 18614015]